ModelSEED biochemistry: EC 1.21.99

15 reactions.

rxn20863 | RXN-10112.c | 3-chloro-4-hydroxyphenylacetate + Donor-H2 <=> H+ + Cl- + 4-Hydroxyphenylacetate + Acceptor | EC 1.21.99.M3, 1.97.1.-; MetaCyc RXN-10112; not balanced as written (CPDFORMERROR)
rxn27439 | vinyl chloride reductive dehalogenase | Chloroethylene + Donor-H2 <=> H+ + Cl- + Ethylene + Acceptor | EC 1.21.99.M2, 1.97.1.-; MetaCyc VCREDCHLOR-RXN; not balanced as written (CPDFORMERROR)
rxn27440 | vinyl chloride reductive dehalogenase | Chloroethylene + Donor-H2 <=> H+ + Cl- + Ethylene + Acceptor | EC 1.21.99.M2, 1.97.1.-; MetaCyc VCREDCHLOR-RXN; not balanced as written (CPDFORMERROR); obsolete duplicate of rxn27439
rxn44382 | unnamed reaction | Acceptor + CBGA <=> 5-hydroxy-2-methyl-2-(4-methylpent-3-enyl)-7-pentyl-chromene-6-carboxylic acid + Donor-H2 | EC 1.21.99.-; MetaCyc RXN-7856; not balanced as written (CPDFORMERROR)
rxn47978 | tetrathinate reductase (disproportionating) | 2 H+ [outside] + Tetrathionate [outside] + Donor-H2 [inside] <=> 2 H+ [inside] + 2 H2S2O3 [outside] + Acceptor [inside] | EC 1.21.99.M4; MetaCyc RXN-8358; not balanced as written (CPDFORMERROR)
rxn06580 | beta-Cyclopiazonate:(acceptor) oxidoreductase (cyclizing) | beta-Cyclopiazonate + A <=> alpha-Cyclopiazonate + AH2 | EC 1.21.99.1; KEGG R04080; not balanced as written (MI:H:-2/N:-1/R:-1)
rxn19228 | beta-cyclopiazonate:acceptor oxidoreductase (cyclizing) | beta-Cyclopiazonate + Acceptor <=> alpha-Cyclopiazonate + Donor-H2 | EC 1.21.99.1; MetaCyc BETA-CYCLOPIAZONATE-DEHYDROGENASE-RXN; also called beta-cyclopiazonate dehydrogenase; beta-cyclopiazonate oxidocyclase; beta-cyclopiazonate:(acceptor) oxidoreductase (cyclizing); beta-cyclopiazonic oxidocyclase; not balanced as written (CPDFORMERROR)
rxn20962 | 3,5,3'-triiodo-L-thyronine 5-deiodinase | T3 + Donor-H2 <=> H+ + I- + Acceptor + 2-amino-3-[4-(4-hydroxy-3-iodophenoxy)-3-iodophenyl]propanoic acid | EC 1.21.99.3, 1.97.1.11; MetaCyc RXN-10605; not balanced as written (CPDFORMERROR)
rxn20963 | 3,5,3'-triiodo-L-thyronine 5-deiodinase | T3 + Donor-H2 <=> H+ + I- + Acceptor + 2-amino-3-[4-(4-hydroxy-3-iodophenoxy)-3-iodophenyl]propanoic acid | EC 1.21.99.3, 1.97.1.11; MetaCyc RXN-10605; not balanced as written (CPDFORMERROR); obsolete duplicate of rxn20962
rxn22336 | 3',5'-diiodothyronine 5'-deiodinase | 3',5'-diiodo-L-thyronine + Donor-H2 <=> H+ + I- + Acceptor + 3'-T1 | EC 1.21.99.4, 1.97.1.10; MetaCyc RXN-12037; not balanced as written (CPDFORMERROR)
rxn22337 | 3',5'-diiodothyronine 5'-deiodinase | 3',5'-diiodo-L-thyronine + Donor-H2 <=> H+ + I- + Acceptor + 3'-T1 | EC 1.21.99.4, 1.97.1.10; MetaCyc RXN-12037; not balanced as written (CPDFORMERROR); obsolete duplicate of rxn22336, rxn22338
rxn22338 | 3',5'-diiodothyronine 5'-deiodinase | 3',5'-diiodo-L-thyronine + Donor-H2 <=> H+ + I- + Acceptor + 3'-T1 | EC 1.21.99.4, 1.97.1.10; MetaCyc RXN-12037; not balanced as written (CPDFORMERROR); obsolete duplicate of rxn22336, rxn22337
rxn27278 | TCEREDCHLOR-RXN.c | TCE + Donor-H2 <=> H+ + Cl- + cis-1,2-Dichloroethene + Acceptor | EC 1.21.99.5, 1.21.99.M1, 1.97.1.-; MetaCyc TCEREDCHLOR-RXN; not balanced as written (CPDFORMERROR)
rxn27279 | TCEREDCHLOR-RXN.e | TCE + Donor-H2 <=> H+ + Cl- + cis-1,2-Dichloroethene + Acceptor | EC 1.21.99.5, 1.21.99.M1, 1.97.1.-; MetaCyc TCEREDCHLOR-RXN; not balanced as written (CPDFORMERROR); obsolete duplicate of rxn27278, rxn27280
rxn27280 | TCEREDCHLOR-RXN.p | TCE + Donor-H2 <=> H+ + Cl- + cis-1,2-Dichloroethene + Acceptor | EC 1.21.99.5, 1.21.99.M1, 1.97.1.-; MetaCyc TCEREDCHLOR-RXN; not balanced as written (CPDFORMERROR); obsolete duplicate of rxn27278, rxn27279